L-valine biosynthesis
Organism: Saccharomyces cerevisiae S288C
Type: Gene Ontology causal activity model

Activities:
1. acetolactate synthase activity, enabled by CPX-3034 [GO_REF:0000123]
   pyruvate + hydron => carbon dioxide + (2S)-2-hydroxy-2-methyl-3-oxobutanoate [GO_REF:0000123]
   occurs in: cytosol [GO_REF:0000123]
   part of: L-valine biosynthetic process [GO_REF:0000123]
2. ketol-acid reductoisomerase activity, enabled by ILV5 [GO_REF:0000123]
   hydron + NADPH(4-) + (2S)-2-hydroxy-2-methyl-3-oxobutanoate => (R)-2,3-dihydroxy-3-methylbutanoate + NADP(3-) [GO_REF:0000123]
   occurs in: cytosol [GO_REF:0000123]
   part of: L-valine biosynthetic process [GO_REF:0000123]
3. dihydroxy-acid dehydratase activity, enabled by ILV3 [GO_REF:0000123]
   (R)-2,3-dihydroxy-3-methylbutanoate => 3-methyl-2-oxobutanoate + water [GO_REF:0000123]
   occurs in: cytosol [GO_REF:0000123]
   part of: L-valine biosynthetic process [GO_REF:0000123]
4. L-isoleucine:2-oxoglutarate transaminase activity, enabled by BAT2 [GO_REF:0000123]
   3-methyl-2-oxobutanoate + L-glutamate(1-) => L-valine zwitterion + 2-oxoglutarate(2-) [GO_REF:0000123]
   occurs in: cytosol [GO_REF:0000123]
   part of: L-valine biosynthetic process [GO_REF:0000123]
5. L-isoleucine:2-oxoglutarate transaminase activity, enabled by BAT1 [GO_REF:0000123]
   3-methyl-2-oxobutanoate + L-glutamate(1-) => 2-oxoglutarate(2-) + L-valine zwitterion [GO_REF:0000123]
   occurs in: cytosol [GO_REF:0000123]
   part of: L-valine biosynthetic process [GO_REF:0000123]

Gene products: BAT1, BAT2, CPX-3034, ILV3, ILV5